Peptide deformylase, mitochondrial (gene PDF, UniProt Q9HBH1, HMDBP01117, locus 16q22.1); also called Polypeptide deformylase

Organism: Homo sapiens
Type: enzyme
EC: 3.5.1.88
Location: Mitochondrion (Potential)
General function: Involved in iron ion binding
Specific function: Removes the formyl group from the N-terminal Met of newly synthesized proteins (By similarity).
Domains: Pep_deformylase (PF01327)

Reactions
Formyl-L-methionyl peptide + Water = Formic acid + methionyl peptide (experimental data)

Associated metabolites
Formic acid; Water

Gene Ontology
Biological process: peptidyl-methionine modification; N-terminal protein amino acid modification; translation; positive regulation of cell proliferation
Cellular component: mitochondrion
Function: peptide deformylase activity; hydrolase activity, acting on carbon-nitrogen (but not peptide) bonds, in linear amides; iron ion binding; cation binding; ion binding; metal ion binding; binding; catalytic activity; hydrolase activity; hydrolase activity, acting on carbon-nitrogen (but not peptide) bonds; transition metal ion binding
Molecular function: peptide deformylase activity; iron ion binding
Process: macromolecule biosynthetic process; metabolic process; cellular macromolecule biosynthetic process; translation; biosynthetic process

References
PMID 15489334, PMID 11060042, PMID 14532271